# SLC25A41
Organism: Homo sapiens
Identifier: Q8N5S1
Protein name: Mitochondrial carrier protein SCaMC-3L

Regulation collected from pathway and interaction resources:
- E2F4 (Transcription factor E2F4) regulates transcription of SLC25A41 [HTRIdb; PMID 17531812]

Intercellular roles and location: intracellular, receptor, transmembrane